Luteolin (part 1 of 3)
Homo sapiens, Comparative Toxicogenomics Database, MeSH D047311

Luteolin results in decreased expression of protein:
- AKT1, CCNA2, CDK1, CDK2, PLK1 (PMID 22926442)
- CYP1A1, CYP1A2, MCL1 (PMID 33727136)
- BCL2, CDH2 (PMID 27474067)
- CTNNB1, WNT3 (PMID 32268164)
- GPX4, SOX4 (PMID 39231684)
- ABCB1 (PMID 34217736)
- BCL2L1 (PMID 21601631)
- CCNB1 (PMID 18331776)
- IL4 (PMID 16343431)
- MMP1 (PMID 21112745)
- VEGFA (PMID 19005980)

Luteolin results in decreased expression of mRNA:
- CCNB1, CDKN2C, FBP1, PSCA (PMID 18331776)
- AKT1, JUN, TNF (PMID 38134066)
- CCN5, NR1D1, VAV3 (PMID 19397994)
- GDF15, SOX4 (PMID 39231684)
- IL1B, NOS2 (PMID 34699766)
- CD74 (PMID 18818744)
- CSF2 (PMID 10718847)
- EGFR (PMID 22926442)
- MMP1 (PMID 21112745)
- VEGFA (PMID 19005980)

Luteolin results in decreased activity of protein:
- FOS, FOSB, JUNB, JUND (PMID 16343431)
- CYP1A2, CYP2C19, CYP2C9 (PMID 29753067)
- CYP1A1, CYP1B1 (PMID 21482471)
- SLC22A6, SLC22A8 (PMID 32159797)
- ABCC1 (PMID 15670588)
- CDK2 (PMID 11322924)
- DHRS11 (PMID 30926317)
- HIF1A (PMID 19958256)
- MAOA (PMID 23009399)
- SLCO1B1 (PMID 32259555)
- TBK1 (PMID 19426678)

Luteolin results in increased expression of protein:
- GADD45B, SFN, TP53I3, TP63, TP73 (PMID 18331776)
- ATG5, BECN1, HMOX1, SOD2 (PMID 32268164)
- CDKN1A, CDKN1B (PMID 11322924)
- BAX (PMID 21601631)
- CDH1 (PMID 27474067)
- H2AX (PMID 33727136)
- MMP9 (PMID 10556937)
- SESN2 (PMID 32407927)

Luteolin results in increased expression of mRNA:
- GADD45B, SFN, TP53I3 (PMID 18331776)
- HMOX1, PPARG, SOD1 (PMID 34699766)
- CDKN1A, EGR1 (PMID 19397994)
- CASP3 (PMID 38134066)
- CYP1A1 (PMID 20403331)
- CYP1B1 (PMID 23994263)
- SESN2 (PMID 32407927)
- UGT1A1 (PMID 29584932)

Luteolin results in increased activity of protein:
- CASP3, CASP7 (PMID 21074525)
- ABCB1 (PMID 34217736)
- CASP9 (PMID 21601631)
- ESR2 (PMID 16860978)
- PKM (PMID 25388478)

Luteolin results in increased phosphorylation of protein:
- AKT1, MAPK1, MAPK3 (PMID 27474067)
- MAPK10, MAPK8, MAPK9 (PMID 21601631)

Luteolin results in decreased phosphorylation of protein:
- AKT1, MAPK1, MAPK3 (PMID 19344998)
- PTK2 (PMID 15135307)
- STAT3 (PMID 24525192)

Luteolin affects the activity of protein:
- CAT, SOD1 (PMID 18503759)
- ABCG2 (PMID 20403331)

Luteolin results in increased cleavage of protein:
- CASP3, CASP9 (PMID 18331776)
- PARP1 (PMID 12168845)

Luteolin binds to protein:
- ESR1 (PMID 14579009)
- ESR2 (PMID 12224631)

Luteolin results in decreased secretion of protein:
- MMP9 (PMID 15135307)

Interactions in context:
- Luteolin inhibits the reaction [ABCB1 protein results in decreased uptake of Daunorubicin] (PMID 34217736)
- dorsomorphin inhibits the reaction [[kaempferol co-treated with Luteolin] inhibits the reaction [TGFB1 protein results in increased expression of ACTA2 mRNA]] (PMID 37308028)
- [kaempferol co-treated with Luteolin] inhibits the reaction [TGFB1 protein results in increased expression of ACTA2 mRNA] (PMID 37308028)
- [kaempferol co-treated with Luteolin] inhibits the reaction [TGFB1 protein results in increased expression of ACTA2 protein] (PMID 37308028)
- Luteolin inhibits the reaction [TGFB1 protein results in increased expression of ACTA2 protein] (PMID 37308028)
- Luteolin inhibits the reaction [Glucose results in increased expression of AGER mRNA] (PMID 19557821)
- Luteolin binds to and results in decreased activity of AHR protein (PMID 14644660)
- Luteolin inhibits the reaction [chromium hexavalent ion results in increased phosphorylation of AKT1 protein] (PMID 25448439)
- Luteolin inhibits the reaction [EGF protein results in increased phosphorylation of AKT1 protein] (PMID 22926442)
- Luteolin inhibits the reaction [Oxygen deficiency results in increased phosphorylation of AKT1 protein] (PMID 20153296)
- Luteolin inhibits the reaction [ALOX5 protein results in increased chemical synthesis of Leukotriene B4] (PMID 18096136)
- Luteolin inhibits the reaction [Tunicamycin results in increased expression of ASNS mRNA] (PMID 32407927)
- Luteolin inhibits the reaction [Thapsigargin results in increased expression of ATF6 protein modified form] (PMID 32407927)
- Luteolin inhibits the reaction [Tunicamycin results in increased expression of ATF6 protein modified form] (PMID 32407927)
- 2-(2-amino-3-methoxyphenyl)-4H-1-benzopyran-4-one inhibits the reaction [Luteolin results in increased expression of BAX protein] (PMID 27474067)
- Luteolin affects the reaction [[Lead co-treated with Cadmium co-treated with Mercury co-treated with Copper co-treated with Zinc co-treated with Manganese co-treated with Chromium co-treated with Nickel] results in increased expression of BAX protein] (PMID 29115570)
- Luteolin affects the reaction [Metals, Heavy results in increased expression of BAX protein] (PMID 29115570)
- 2-(2-amino-3-methoxyphenyl)-4H-1-benzopyran-4-one inhibits the reaction [Luteolin results in decreased expression of BCL2 protein] (PMID 27474067)
- Luteolin inhibits the reaction [chromium hexavalent ion results in increased expression of BCL2 protein] (PMID 25448439)
- Luteolin inhibits the reaction [Glucose results in increased degradation of and results in decreased expression of BCL2 protein] (PMID 19557821)
- Luteolin inhibits the reaction [chromium hexavalent ion results in increased expression of BCL2L1 protein] (PMID 25448439)
- Luteolin inhibits the reaction [TNF protein results in increased expression of BIRC2 protein] (PMID 15334063)
- Luteolin inhibits the reaction [[Lipopolysaccharides co-treated with Adenosine Triphosphate] results in increased expression of CASP1 protein] (PMID 34217685)
- 2-(2-amino-3-methoxyphenyl)-4H-1-benzopyran-4-one inhibits the reaction [Luteolin results in increased cleavage of CASP3 protein] (PMID 27474067)
- CYP1A1 protein promotes the reaction [Luteolin results in increased cleavage of CASP3 protein] (PMID 33727136)
- CYP1A2 protein promotes the reaction [Luteolin results in increased cleavage of CASP3 protein] (PMID 33727136)
- [Luteolin co-treated with Paclitaxel] results in increased cleavage of CASP3 protein (PMID 24525192)
- Luteolin inhibits the reaction [[Lead co-treated with Cadmium co-treated with Mercury co-treated with Copper co-treated with Zinc co-treated with Manganese co-treated with Chromium co-treated with Nickel] results in increased cleavage of CASP3 protein] (PMID 29115570)
- Luteolin inhibits the reaction [Metals, Heavy results in increased cleavage of CASP3 protein] (PMID 29115570)
- Luteolin promotes the reaction [TNFSF10 protein results in increased activity of CASP3 protein] (PMID 16140950)
- Luteolin results in increased expression of and results in increased cleavage of CASP3 protein (PMID 32268164)
- [Luteolin co-treated with Paclitaxel] results in increased cleavage of CASP8 protein (PMID 24525192)
- Luteolin promotes the reaction [TNF protein results in increased cleavage of and results in increased activity of CASP8 protein] (PMID 15334063)
- Luteolin promotes the reaction [TNFSF10 protein results in increased activity of CASP8 protein] (PMID 16140950)
- Luteolin inhibits the reaction [[Lead co-treated with Cadmium co-treated with Mercury co-treated with Copper co-treated with Zinc co-treated with Manganese co-treated with Chromium co-treated with Nickel] results in increased cleavage of CASP9 protein] (PMID 29115570)
- Luteolin inhibits the reaction [Metals, Heavy results in increased cleavage of CASP9 protein] (PMID 29115570)
- HMOX1 protein affects the reaction [Luteolin inhibits the reaction [Indican results in increased expression of CCL2 protein]] (PMID 39105397)
- Luteolin inhibits the reaction [IL1B protein results in increased secretion of CCL2 protein] (PMID 24134915)
- Luteolin inhibits the reaction [Indican results in increased expression of CCL2 mRNA] (PMID 39105397)
- Luteolin inhibits the reaction [Indican results in increased expression of CCL2 protein] (PMID 39105397)
- Luteolin inhibits the reaction [[Calcimycin co-treated with Tetradecanoylphorbol Acetate] results in increased expression of CD40 protein] (PMID 16601352)
- Luteolin inhibits the reaction [Calcimycin results in increased expression of CD40 protein] (PMID 16601352)
- Luteolin inhibits the reaction [Tetradecanoylphorbol Acetate results in increased expression of CD40 protein] (PMID 16601352)
- 2-(2-amino-3-methoxyphenyl)-4H-1-benzopyran-4-one inhibits the reaction [Luteolin results in increased expression of CDH1 protein] (PMID 27474067)
- 2-(2-amino-3-methoxyphenyl)-4H-1-benzopyran-4-one inhibits the reaction [Luteolin results in decreased expression of CDH2 protein] (PMID 27474067)
- Luteolin inhibits the reaction [chromium hexavalent ion results in increased activity of CHUK protein] (PMID 25448439)
- Luteolin inhibits the reaction [decabromobiphenyl ether results in decreased expression of CLDN1 protein] (PMID 33675858)
- Luteolin promotes the reaction [decabromobiphenyl ether results in decreased expression of CLDN1 mRNA] (PMID 33675858)
- Luteolin analog inhibits the reaction [Tetradecanoylphorbol Acetate results in increased expression of CXCL8 mRNA] (PMID 30133131)
- Luteolin inhibits the reaction [chromium hexavalent ion results in increased secretion of CXCL8 protein] (PMID 25448439)
- CYP1A1 protein promotes the reaction [Luteolin results in increased cleavage of PARP1 protein] (PMID 33727136)
- CYP1A1 protein promotes the reaction [Luteolin results in increased expression of H2AX protein] (PMID 33727136)
- CYP1A1 protein results in increased susceptibility to Luteolin (PMID 33727136)
- [CYP1A1 protein results in increased susceptibility to Luteolin] which results in decreased abundance of diosmetin (PMID 33727136)
- Luteolin inhibits the reaction [Benzo(a)pyrene results in increased expression of CYP1A1 mRNA] (PMID 20403331)
- Luteolin inhibits the reaction [Dust analog results in increased expression of CYP1A1 mRNA] (PMID 16263508)
- Luteolin inhibits the reaction [Particulate Matter analog results in increased expression of CYP1A1 mRNA] (PMID 16263508)
- Luteolin inhibits the reaction [Tetrachlorodibenzodioxin results in increased expression of CYP1A1 mRNA] (PMID 16263508, 17090139)
- Luteolin inhibits the reaction [Vehicle Emissions analog results in increased expression of CYP1A1 mRNA] (PMID 16263508)
- CYP1A2 protein promotes the reaction [Luteolin results in increased cleavage of PARP1 protein] (PMID 33727136)
- CYP1A2 protein promotes the reaction [Luteolin results in increased expression of H2AX protein] (PMID 33727136)
- CYP1A2 protein results in increased susceptibility to Luteolin (PMID 33727136)
- [CYP1A2 protein results in increased susceptibility to Luteolin] which results in decreased abundance of diosmetin (PMID 33727136)
- Luteolin inhibits the reaction [CYP3A4 protein results in increased chemical synthesis of 1-hydroxymethylmidazolam] (PMID 18191104)
- Luteolin inhibits the reaction [CYP3A4 protein results in increased chemical synthesis of 4-hydroxymidazolam] (PMID 18191104)
- Luteolin inhibits the reaction [CYP3A5 protein results in increased chemical synthesis of 4-hydroxymidazolam] (PMID 18191104)
- Luteolin inhibits the reaction [Thapsigargin results in increased expression of DDIT3 mRNA] (PMID 32407927)
- Luteolin inhibits the reaction [Thapsigargin results in increased expression of DDIT3 protein] (PMID 32407927)
- Luteolin inhibits the reaction [Tunicamycin results in increased expression of DDIT3 mRNA] (PMID 32407927)
- Luteolin inhibits the reaction [Tunicamycin results in increased expression of DDIT3 protein] (PMID 32407927)
- SESN2 protein promotes the reaction [Luteolin inhibits the reaction [Tunicamycin results in increased expression of DDIT3 mRNA]] (PMID 32407927)
- Luteolin inhibits the reaction [Tunicamycin results in increased expression of DNAJB9 mRNA] (PMID 32407927)
- EGF protein inhibits the reaction [Luteolin results in decreased phosphorylation of EGFR protein] (PMID 12168845)
- EGF protein inhibits the reaction [Luteolin results in decreased phosphorylation of PTK2 protein] (PMID 15135307)
- Luteolin inhibits the reaction [EGF protein results in increased phosphorylation of and results in increased activity of EGFR protein] (PMID 15135307)
- Luteolin inhibits the reaction [EGF protein results in increased phosphorylation of EGFR protein] (PMID 10556937, 22926442)
- Luteolin inhibits the reaction [EGF protein results in increased phosphorylation of PTK2 protein] (PMID 15135307)
- Luteolin inhibits the reaction [EGF protein results in increased secretion of MMP9 protein] (PMID 15135307)
- EGFR protein affects the susceptibility to Luteolin (PMID 12168845)
- Luteolin affects the activity of and results in decreased phosphorylation of EGFR protein (PMID 12168845)
- Luteolin results in decreased phosphorylation of and results in increased activity of EGFR protein (PMID 15135307)
- Luteolin inhibits the reaction [Thapsigargin results in increased phosphorylation of EIF2S1 protein] (PMID 32407927)
- Luteolin inhibits the reaction [Tunicamycin results in increased phosphorylation of EIF2S1 protein] (PMID 32407927)
- Luteolin inhibits the reaction [Thapsigargin results in increased expression of and results in increased phosphorylation of ERN1 protein] (PMID 32407927)
- Luteolin inhibits the reaction [Tunicamycin results in increased expression of and results in increased phosphorylation of ERN1 protein] (PMID 32407927)
- Luteolin inhibits the reaction [Estradiol binds to ESR1 protein] (PMID 14579009)
- Luteolin inhibits the reaction [Sodium Chloride results in increased expression of FGF2 mRNA] (PMID 26800359)
- Luteolin inhibits the reaction [TNF protein results in increased activity of [FOS protein binds to JUN protein]] (PMID 15322261)
- Luteolin inhibits the reaction [TNF protein results in increased expression of FOS mRNA] (PMID 15322261)
- Luteolin results in increased expression of and results in increased phosphorylation of FOXO3 protein (PMID 32268164)
- mirdametinib inhibits the reaction [Luteolin results in increased phosphorylation of FOXO3 protein] (PMID 32268164)
- mirdametinib promotes the reaction [Luteolin results in increased expression of FOXO3 protein] (PMID 32268164)
- Luteolin inhibits the reaction [SOX4 protein binds to GDF15 promoter] (PMID 39231684)
- SOX4 protein inhibits the reaction [Luteolin inhibits the reaction [SOX4 protein binds to GDF15 promoter]] (PMID 39231684)
- SOX4 protein inhibits the reaction [Luteolin results in decreased expression of GDF15 mRNA] (PMID 39231684)
- Luteolin binds to and results in increased activity of GPR35 protein (PMID 20919992)
- Luteolin inhibits the reaction [[Lipopolysaccharides co-treated with Adenosine Triphosphate] results in increased cleavage of GSDMD protein] (PMID 34217685)
- Luteolin inhibits the reaction [Sodium Chloride results in increased expression of HBEGF mRNA] (PMID 26800359)
- Luteolin inhibits the reaction [chromium hexavalent ion results in increased expression of HIF1A mRNA] (PMID 25448439)
- Luteolin inhibits the reaction [chromium hexavalent ion results in increased expression of HIF1A protein] (PMID 25448439)
- Luteolin inhibits the reaction [Oxygen deficiency results in increased activity of HIF1A protein] (PMID 19958256)
- Luteolin promotes the reaction [Oxygen deficiency results in increased expression of HIF1A protein] (PMID 20153296)
- Luteolin results in increased expression of and results in increased activity of HIF1A protein (PMID 19958256)
- HMOX1 protein affects the reaction [Luteolin inhibits the reaction [Indican results in increased expression of ICAM1 protein]] (PMID 39105397)
- [Indican co-treated with Luteolin] results in increased expression of HMOX1 protein (PMID 39105397)
- Luteolin promotes the reaction [Irinotecan results in increased expression of HMOX1 mRNA] (PMID 34699766)
- Luteolin promotes the reaction [[Lipopolysaccharides co-treated with Adenosine Triphosphate] results in increased expression of HMOX1 protein] (PMID 34217685)
- HMOX2 protein affects the reaction [Luteolin inhibits the reaction [Indican results in increased expression of JUN protein]] (PMID 39105397)
- HMOX2 protein affects the reaction [Luteolin inhibits the reaction [Indican results in increased expression of RELA protein]] (PMID 39105397)
- Luteolin inhibits the reaction [Tunicamycin results in increased expression of HSPA5 mRNA] (PMID 32407927)
- Luteolin inhibits the reaction [Indican results in increased expression of ICAM1 mRNA] (PMID 39105397)
- Luteolin inhibits the reaction [Indican results in increased expression of ICAM1 protein] (PMID 39105397)
- Luteolin inhibits the reaction [TNF protein results in increased expression of ICAM1 mRNA] (PMID 15113938, 15322261)
- Luteolin inhibits the reaction [TNF protein results in increased expression of ICAM1 protein] (PMID 15113938, 15322261)
- Luteolin inhibits the reaction [nickel chloride results in increased expression of IL10 protein] (PMID 30016632)
- Luteolin inhibits the reaction [chromium hexavalent ion results in increased secretion of IL1B protein] (PMID 25448439)
- Luteolin inhibits the reaction [decabromobiphenyl ether results in increased expression of IL1B protein] (PMID 33675858)
- Luteolin inhibits the reaction [Glucose results in increased expression of IL1B mRNA] (PMID 19557821)
- Luteolin inhibits the reaction [Glucose results in increased expression of IL1B protein] (PMID 19557821)
- Luteolin inhibits the reaction [IL1B protein results in increased secretion of IL6 protein] (PMID 24134915)
- Luteolin inhibits the reaction [Irinotecan results in increased expression of IL1B mRNA] (PMID 34699766)
- Luteolin inhibits the reaction [Irinotecan results in increased secretion of IL1B protein] (PMID 34699766)
- Luteolin inhibits the reaction [lipopolysaccharide, Escherichia coli O111 B4 results in increased secretion of IL1B protein] (PMID 18946510)
- Luteolin inhibits the reaction [[Lipopolysaccharides co-treated with Adenosine Triphosphate] results in increased expression of IL1B protein] (PMID 34217685)
- Luteolin inhibits the reaction [nickel chloride results in increased expression of IL1B protein] (PMID 30016632)
- Luteolin inhibits the reaction [Irinotecan results in increased expression of IL33 mRNA] (PMID 34699766)
- Luteolin inhibits the reaction [Irinotecan results in increased secretion of IL33 protein] (PMID 34699766)
- Luteolin inhibits the reaction [[Calcimycin co-treated with Tetradecanoylphorbol Acetate] results in increased expression of IL4] (PMID 16601352)
- Luteolin inhibits the reaction [chromium hexavalent ion results in increased secretion of IL6 protein] (PMID 25448439)
- Luteolin inhibits the reaction [decabromobiphenyl ether results in increased expression of IL6 protein] (PMID 33675858)
- Luteolin inhibits the reaction [nickel chloride results in increased expression of IL6 protein] (PMID 30016632)
- Luteolin analog inhibits the reaction [Tetradecanoylphorbol Acetate affects the localization of JUN protein] (PMID 30133131)
- Luteolin inhibits the reaction [Indican results in increased expression of JUN protein] (PMID 39105397)
- Luteolin inhibits the reaction [TNF protein results in increased expression of JUN mRNA] (PMID 15322261)
- Luteolin promotes the reaction [TNF protein results in increased phosphorylation of JUN protein] (PMID 15334063)
- Luteolin results in decreased phosphorylation of and results in decreased activity of JUN protein (PMID 16343431)
- Luteolin inhibits the reaction [decabromobiphenyl ether results in decreased expression of KEAP1 protein] (PMID 33675858)
- Luteolin results in increased expression of and results in increased lipidation of MAP1LC3B protein (PMID 32268164)
- mirdametinib inhibits the reaction [Luteolin results in increased expression of and results in increased lipidation of MAP1LC3B protein] (PMID 32268164)
- 2-(2-amino-3-methoxyphenyl)-4H-1-benzopyran-4-one inhibits the reaction [Luteolin results in increased phosphorylation of MAPK1 protein] (PMID 27474067)
- Luteolin inhibits the reaction [chromium hexavalent ion results in increased phosphorylation of MAPK1 protein] (PMID 25448439)
- Luteolin inhibits the reaction [decabromobiphenyl ether results in increased phosphorylation of MAPK1 protein] (PMID 33675858)
- Luteolin inhibits the reaction [Glucose results in increased phosphorylation of MAPK1 protein] (PMID 19557821)
- Luteolin inhibits the reaction [TNF protein results in increased activity of MAPK1 protein] (PMID 15322261)
- Luteolin results in decreased phosphorylation of and results in decreased activity of MAPK1 protein (PMID 10718847)
- mirdametinib inhibits the reaction [Luteolin results in increased phosphorylation of MAPK1 protein] (PMID 32268164)
- 2-(2-amino-3-methoxyphenyl)-4H-1-benzopyran-4-one inhibits the reaction [Luteolin results in increased phosphorylation of MAPK3 protein] (PMID 27474067)
- Luteolin inhibits the reaction [chromium hexavalent ion results in increased phosphorylation of MAPK3 protein] (PMID 25448439)
